Relations of Homo sapiens TWIST1 in Comparative Toxicogenomics Database, through Pathway Commons
This database curates links between chemicals and genes. Its gene-to-gene pairs are inferred by rule, often only because both genes are linked to the same chemical, so the cited papers may not show a direct effect.

TWIST1 changes the state of PARP1 [PMID 30171258].
TWIST1 controls expression of PROM1 [PMID 30421542].
TWIST1 has its expression controlled by AGT; CA9 [PMID 26305601]; CTNNAL1 [PMID 29791759]; CXCL12; CXCL8 [PMID 33396024]; EPAS1 [PMID 17873906, 22662215]; ERBB2 [PMID 33396024]; LDHA [PMID 27566995]; NOG [PMID 27188386].
TWIST1 is affected by 17beta-estradiol [PMID 17404688, 18692832, 33047385]; 2,3,7,8-tetrachlorodibenzodioxine [PMID 24058054, 30203000]; 3-Nitrobenzanthrone [PMID 34036453]; 7,12-dimethyltetraphene [PMID 29663660]; Arsenic [PMID 32645460, 33047385, 33396024]; CGP 52608 [PMID 28238834]; Enterolactone [PMID 19167446]; Glucose [PMID 35427737, 35445903]; Honokiol [PMID 34973135]; LY294002 [PMID 33396024]; N(alpha)-methyl-L-tryptophan [PMID 31054353]; Nicotine [PMID 23219715]; Pachymic acid [PMID 28578904]; Piplartine [PMID 35085581]; SB 203580 [PMID 27060453, 33396024]; U0126 [PMID 21618587, 33396024]; afimoxifene [PMID 21233418]; aflatoxin B1 [PMID 20106945, 27153756, 28965971]; all-trans-retinoic acid [PMID 21934132, 23724009]; anthra[1,9-cd]pyrazol-6(2H)-one [PMID 27060453]; aristolochic acid A [PMID 33212167]; arsenite(3-) [PMID 23974009]; belinostat [PMID 23671600]; benzo[a]pyrene [PMID 21839799, 24847786, 27901495]; bisphenol A [PMID 22576693, 26363213, 34947998].
TWIST1 is affected by cadmium dichloride [PMID 23828170]; calcitriol [PMID 26485663]; chromium(6+) [PMID 23518002]; cisplatin [PMID 21618587, 27392435]; cobalt dichloride [PMID 26174737]; cordycepin [PMID 35186504, 35774120]; coumestrol [PMID 19167446]; dexamethasone [PMID 25047013]; diallyl trisulfide [PMID 27566995]; dieckol [PMID 31291034]; dorsomorphin [PMID 27188386]; doxorubicin [PMID 29803840, 35186504]; endosulfan [PMID 32413665]; estrogen [PMID 21233418]; fonofos [PMID 22847954]; isobutanol [PMID 29432896]; ketamine [PMID 28331066]; lapatinib [PMID 33396024]; loliolide [PMID 36707041]; losartan [PMID 28578904]; malathion [PMID 32069766]; mercury dibromide [PMID 26272509, 27188386]; methylmercury chloride [PMID 28001369, 34089799]; niclosamide [PMID 29480568, 36318118]; nisin [PMID 36084725].
TWIST1 is affected by ouabain [PMID 33760381]; ozone [PMID 29791759]; p-chloromercuribenzoic acid [PMID 27188386]; panobinostat [PMID 26272509, 27188386]; parathion [PMID 22847954]; phenylmercury acetate [PMID 26272509, 27188386]; polyphenol [PMID 31995279]; progesterone [PMID 17404688, 18692832]; quercetin [PMID 22422628]; reparixin [PMID 33396024]; sodium arsenite [PMID 22662215, 32844245]; stattic [PMID 33396024]; sunitinib [PMID 31533062]; terbufos [PMID 22847954]; tetraethylenepentamine [PMID 26174737]; thymoquinone [PMID 27060453, 35774120]; trichostatin A [PMID 24935251, 26272509, 27188386]; valproic acid [PMID 23179753, 24383497, 24896083, 24935251, 26272509, 27188386 and 2 more]; vorinostat [PMID 26272509]; zearalenone [PMID 28965971].
TWIST1 is in a complex with EPAS1; RORA.